Potassium Channels

Organism: Homo sapiens
Source: Reactome R-HSA-1296071; GO: potassium ion transmembrane transport (GO:0071805)

Potassium channels are tetrameric ion channels that are widely distributed and are found in all cell types. Potassium channels control resting membrane potential in neurons, contribute to regulation of action potentials in cardiac muscle and help release of insulin form pancreatic beta cells.
Broadly K+ channels are classified into voltage gated K+ channels, Hyperpolarization activated cyclic nucleotide gated K+ channels (HCN), Tandem pore domain K+ channels, Ca2+ activated K+ channels and inwardly rectifying K+ channels.
References, PMID: 20813163, 18413784, 18446619, 1822292, 20086079, 20213494, 19584315

Part of: Neuronal System
Sub-pathways:
- Ca activated K+ channels
- Voltage gated Potassium channels
- HCN channels
- Inwardly rectifying K+ channels
- Tandem pore domain potassium channels

Members (sub-pathways included) (103): ABCC8, ABCC9, GABBR1, GABBR2, GNB1, GNB2, GNB3, GNB4, GNB5, GNG10, GNG11, GNG12, GNG13, GNG2, GNG3, GNG4, GNG5, GNG7, GNG8, GNGT1, GNGT2, HCN1, HCN2, HCN3, HCN4, KCNA1, KCNA10, KCNA2, KCNA3, KCNA4, KCNA5, KCNA6, KCNA7, KCNAB1, KCNAB2, KCNAB3, KCNB1, KCNB2, KCNC1, KCNC2, KCNC3, KCNC4, KCND1, KCND2, KCND3, KCNF1, KCNG1, KCNG2, KCNG3, KCNG4, KCNH1, KCNH2, KCNH3, KCNH4, KCNH5, KCNH6, KCNH7, KCNH8, KCNJ1, KCNJ10, KCNJ11, KCNJ12, KCNJ14, KCNJ15, KCNJ16, KCNJ2, KCNJ3, KCNJ4, KCNJ5, KCNJ6, KCNJ8, KCNJ9, KCNK1, KCNK10, KCNK13, KCNK16, KCNK17, KCNK18, KCNK2, KCNK3, KCNK4, KCNK6, KCNK7, KCNK9, KCNMA1, KCNMB1, KCNMB2, KCNMB3, KCNMB4, KCNN1, KCNN2, KCNN3, KCNN4, KCNQ1, KCNQ2, KCNQ3, KCNQ4, KCNQ5, KCNS1, KCNS2, KCNS3, KCNV1, KCNV2